Organism: Vibrio cholerae serotype O1 (strain ATCC 39541 / Classical Ogawa 395 / O395)

Sub-pathway: D-fructose 6-phosphate from N-acetylneuraminate
Step 2 of 5: N-acetylmannosamine kinase, gene nanK (VC0395_A1379), UniProt A5F7C0, EC 2.7.1.60
  an N-acyl-D-mannosamine + ATP = an N-acyl-D-mannosamine 6-phosphate + ADP + H(+) [RHEA:23832]
  Function: Catalyzes the phosphorylation of N-acetylmannosamine (ManNAc) to ManNAc-6-P.
  Evidence for the pathway: by sequence model
Step 3 of 5: N-acetylmannosamine-6-phosphate 2-epimerase, gene nanE (VC0395_A1378), UniProt A5F7B9, EC 5.1.3.9
  an N-acyl-D-mannosamine 6-phosphate => an N-acyl-D-glucosamine 6-phosphate [RHEA:23932]
  aldehydo-N-acetyl-D-mannosamine 6-phosphate => N-acetyl-D-glucosamine 6-phosphate [RHEA:25257]
  Evidence for the pathway: by sequence model
Step 5 of 5: Glucosamine-6-phosphate deaminase, gene nagB (VC0395_0216), UniProt A5F125, EC 3.5.99.6
  alpha-D-glucosamine 6-phosphate + H2O = beta-D-fructose 6-phosphate + NH4(+) [RHEA:12172]
  Regulation: Allosterically activated by N-acetylglucosamine 6-phosphate (GlcNAc6P).
  Function: Catalyzes the reversible isomerization-deamination of glucosamine 6-phosphate (GlcN6P) to form fructose 6-phosphate (Fru6P) and ammonium ion.
  Evidence for the pathway: by sequence model

Pathway: N-acetylneuraminate degradation (amino-sugar metabolism) in Vibrio cholerae serotype O1 (strain ATCC 39541 / Classical Ogawa 395 / O395).
